Pathway: S-adenosyl-L-methionine biosynthesis
Organism: Leptothrix cholodnii (strain ATCC 51168 / LMG 8142 / SP-6) (Leptothrix discophora (strain SP-6))

Class: Amino-acid biosynthesis

Sub-pathway: S-adenosyl-L-methionine from L-methionine
Step 1 of 1: S-adenosylmethionine synthase, gene metK (Lcho_0126), UniProt B1Y6S3, EC 2.5.1.6
  L-methionine + ATP + H2O = S-adenosyl-L-methionine + phosphate + diphosphate [RHEA:21080]
  Cofactors: Mg(2+), K(+)
  Location: Cytoplasm
  Function: Catalyzes the formation of S-adenosylmethionine (AdoMet) from methionine and ATP. The overall synthetic reaction is composed of two sequential steps, AdoMet formation and the subsequent tripolyphosphate hydrolysis which occurs prior to release of AdoMet from the enzyme.
  Evidence for the pathway: by sequence model
